Reactions recorded in HMDB (Homo sapiens)

3-{[3,4-dihydroxy-5-(hydroxymethyl)oxolan-2-yl]oxy}-2-(3,4-dihydroxyphenyl)-5,7-dihydroxy-3,4-dihydro-2H-1-benzopyran-4-one = 6-[4-(3-{[3,4-dihydroxy-5-(hydroxymethyl)oxolan-2-yl]oxy}-5,7-dihydroxy-4-oxo-3,4-dihydro-2H-1-benzopyran-2-yl)-2-hydroxyphenoxy]-3,4,5-trihydroxyoxane-2-carboxylic acid
3-{[3,4-dihydroxy-5-(hydroxymethyl)oxolan-2-yl]oxy}-2-(3,4-dihydroxyphenyl)-5,7-dihydroxy-3,4-dihydro-2H-1-benzopyran-4-one = 6-[5-(3-{[3,4-dihydroxy-5-(hydroxymethyl)oxolan-2-yl]oxy}-5,7-dihydroxy-4-oxo-3,4-dihydro-2H-1-benzopyran-2-yl)-2-hydroxyphenoxy]-3,4,5-trihydroxyoxane-2-carboxylic acid
3-{[3,4-dihydroxy-5-(hydroxymethyl)oxolan-2-yl]oxy}-2-(3,4-dihydroxyphenyl)-5,7-dihydroxy-3,4-dihydro-2H-1-benzopyran-4-one = 6-[(3-{[3,4-dihydroxy-5-(hydroxymethyl)oxolan-2-yl]oxy}-2-(3,4-dihydroxyphenyl)-7-hydroxy-4-oxo-3,4-dihydro-2H-1-benzopyran-5-yl)oxy]-3,4,5-trihydroxyoxane-2-carboxylic acid
3-{[3,4-dihydroxy-5-(hydroxymethyl)oxolan-2-yl]oxy}-2-(3,4-dihydroxyphenyl)-5,7-dihydroxy-3,4-dihydro-2H-1-benzopyran-4-one = 6-[(3-{[3,4-dihydroxy-5-(hydroxymethyl)oxolan-2-yl]oxy}-2-(3,4-dihydroxyphenyl)-5-hydroxy-4-oxo-3,4-dihydro-2H-1-benzopyran-7-yl)oxy]-3,4,5-trihydroxyoxane-2-carboxylic acid
3-{[3,4-dihydroxy-5-(hydroxymethyl)oxolan-2-yl]oxy}-2-(3,4-dihydroxyphenyl)-5,7-dihydroxy-3,4-dihydro-2H-1-benzopyran-4-one = [5-(3-{[3,4-dihydroxy-5-(hydroxymethyl)oxolan-2-yl]oxy}-5,7-dihydroxy-4-oxo-3,4-dihydro-2H-1-benzopyran-2-yl)-2-hydroxyphenyl]oxidanesulfonic acid
3-{[3,4-dihydroxy-5-(hydroxymethyl)oxolan-2-yl]oxy}-2-(3,4-dihydroxyphenyl)-5,7-dihydroxy-3,4-dihydro-2H-1-benzopyran-4-one = [(5-{[2-(3,4-dihydroxyphenyl)-5,7-dihydroxy-4-oxo-3,4-dihydro-2H-1-benzopyran-3-yl]oxy}-3,4-dihydroxyoxolan-2-yl)methoxy]sulfonic acid
3-{[3,4-dihydroxy-5-(hydroxymethyl)oxolan-2-yl]oxy}-2-(3,4-dihydroxyphenyl)-5,7-dihydroxy-3,4-dihydro-2H-1-benzopyran-4-one = (5-{[2-(3,4-dihydroxyphenyl)-5,7-dihydroxy-4-oxo-3,4-dihydro-2H-1-benzopyran-3-yl]oxy}-4-hydroxy-2-(hydroxymethyl)oxolan-3-yl)oxidanesulfonic acid
3-{[3,4-dihydroxy-5-(hydroxymethyl)oxolan-2-yl]oxy}-2-(3,4-dihydroxyphenyl)-5,7-dihydroxy-3,4-dihydro-2H-1-benzopyran-4-one = (2-{[2-(3,4-dihydroxyphenyl)-5,7-dihydroxy-4-oxo-3,4-dihydro-2H-1-benzopyran-3-yl]oxy}-4-hydroxy-5-(hydroxymethyl)oxolan-3-yl)oxidanesulfonic acid
3-{[3,4-dihydroxy-5-(hydroxymethyl)oxolan-2-yl]oxy}-2-(3,4-dihydroxyphenyl)-5,7-dihydroxy-3,4-dihydro-2H-1-benzopyran-4-one = 3-{[3,4-dihydroxy-5-(hydroxymethyl)oxolan-2-yl]oxy}-5,7-dihydroxy-2-(4-hydroxy-3-methoxyphenyl)-3,4-dihydro-2H-1-benzopyran-4-one
3-{[3,4-dihydroxy-5-(hydroxymethyl)oxolan-2-yl]oxy}-5,7-dihydroxy-2-(3-hydroxyphenyl)-4H-chromen-4-one = 6-[3-(3-{[3,4-dihydroxy-5-(hydroxymethyl)oxolan-2-yl]oxy}-5,7-dihydroxy-4-oxo-4H-chromen-2-yl)phenoxy]-3,4,5-trihydroxyoxane-2-carboxylic acid
3-{[3,4-dihydroxy-5-(hydroxymethyl)oxolan-2-yl]oxy}-5,7-dihydroxy-2-(3-hydroxyphenyl)-4H-chromen-4-one = 6-[(3-{[3,4-dihydroxy-5-(hydroxymethyl)oxolan-2-yl]oxy}-7-hydroxy-2-(3-hydroxyphenyl)-4-oxo-4H-chromen-5-yl)oxy]-3,4,5-trihydroxyoxane-2-carboxylic acid
3-{[3,4-dihydroxy-5-(hydroxymethyl)oxolan-2-yl]oxy}-5,7-dihydroxy-2-(3-hydroxyphenyl)-4H-chromen-4-one = 6-[(3-{[3,4-dihydroxy-5-(hydroxymethyl)oxolan-2-yl]oxy}-5-hydroxy-2-(3-hydroxyphenyl)-4-oxo-4H-chromen-7-yl)oxy]-3,4,5-trihydroxyoxane-2-carboxylic acid
3-{[3,4-dihydroxy-5-(hydroxymethyl)oxolan-2-yl]oxy}-5,7-dihydroxy-2-(3-hydroxyphenyl)-4H-chromen-4-one = (5-{[5,7-dihydroxy-2-(3-hydroxyphenyl)-4-oxo-4H-chromen-3-yl]oxy}-4-hydroxy-2-(hydroxymethyl)oxolan-3-yl)oxidanesulfonic acid
3-{[3,4-dihydroxy-5-(hydroxymethyl)oxolan-2-yl]oxy}-5,7-dihydroxy-2-(3-hydroxyphenyl)-4H-chromen-4-one = (2-{[5,7-dihydroxy-2-(3-hydroxyphenyl)-4-oxo-4H-chromen-3-yl]oxy}-4-hydroxy-5-(hydroxymethyl)oxolan-3-yl)oxidanesulfonic acid
3-{[3,4-dihydroxy-5-(hydroxymethyl)oxolan-2-yl]oxy}-5,7-dihydroxy-2-(3-hydroxyphenyl)-3,4-dihydro-2H-1-benzopyran-4-one = 6-[3-(3-{[3,4-dihydroxy-5-(hydroxymethyl)oxolan-2-yl]oxy}-5,7-dihydroxy-4-oxo-3,4-dihydro-2H-1-benzopyran-2-yl)phenoxy]-3,4,5-trihydroxyoxane-2-carboxylic acid
3-{[3,4-dihydroxy-5-(hydroxymethyl)oxolan-2-yl]oxy}-5,7-dihydroxy-2-(3-hydroxyphenyl)-3,4-dihydro-2H-1-benzopyran-4-one = 6-[(3-{[3,4-dihydroxy-5-(hydroxymethyl)oxolan-2-yl]oxy}-7-hydroxy-2-(3-hydroxyphenyl)-4-oxo-3,4-dihydro-2H-1-benzopyran-5-yl)oxy]-3,4,5-trihydroxyoxane-2-carboxylic acid
3-{[3,4-dihydroxy-5-(hydroxymethyl)oxolan-2-yl]oxy}-5,7-dihydroxy-2-(3-hydroxyphenyl)-3,4-dihydro-2H-1-benzopyran-4-one = 6-[(3-{[3,4-dihydroxy-5-(hydroxymethyl)oxolan-2-yl]oxy}-5-hydroxy-2-(3-hydroxyphenyl)-4-oxo-3,4-dihydro-2H-1-benzopyran-7-yl)oxy]-3,4,5-trihydroxyoxane-2-carboxylic acid
3-{[3,4-dihydroxy-5-(hydroxymethyl)oxolan-2-yl]oxy}-5,7-dihydroxy-2-(3-hydroxyphenyl)-3,4-dihydro-2H-1-benzopyran-4-one = [3-(3-{[3,4-dihydroxy-5-(hydroxymethyl)oxolan-2-yl]oxy}-5,7-dihydroxy-4-oxo-3,4-dihydro-2H-1-benzopyran-2-yl)phenyl]oxidanesulfonic acid
3-{[3,4-dihydroxy-5-(hydroxymethyl)oxolan-2-yl]oxy}-5,7-dihydroxy-2-(3-hydroxyphenyl)-3,4-dihydro-2H-1-benzopyran-4-one = [(5-{[5,7-dihydroxy-2-(3-hydroxyphenyl)-4-oxo-3,4-dihydro-2H-1-benzopyran-3-yl]oxy}-3,4-dihydroxyoxolan-2-yl)methoxy]sulfonic acid
3-{[3,4-dihydroxy-5-(hydroxymethyl)oxolan-2-yl]oxy}-5,7-dihydroxy-2-(3-hydroxyphenyl)-3,4-dihydro-2H-1-benzopyran-4-one = (5-{[5,7-dihydroxy-2-(3-hydroxyphenyl)-4-oxo-3,4-dihydro-2H-1-benzopyran-3-yl]oxy}-4-hydroxy-2-(hydroxymethyl)oxolan-3-yl)oxidanesulfonic acid
3-{[3,4-dihydroxy-5-(hydroxymethyl)oxolan-2-yl]oxy}-5,7-dihydroxy-2-(3-hydroxyphenyl)-3,4-dihydro-2H-1-benzopyran-4-one = (2-{[5,7-dihydroxy-2-(3-hydroxyphenyl)-4-oxo-3,4-dihydro-2H-1-benzopyran-3-yl]oxy}-4-hydroxy-5-(hydroxymethyl)oxolan-3-yl)oxidanesulfonic acid
5,7-dihydroxy-2-[5-hydroxy-9-(hydroxymethyl)-13,13-dimethyl-8-oxatetracyclo[7.4.1.0²,⁷.0¹²,¹⁴]tetradeca-2(7),3,5-trien-4-yl]-3,4-dihydro-2H-1-benzopyran-4-one = 6-{[4-(5,7-dihydroxy-4-oxo-3,4-dihydro-2H-1-benzopyran-2-yl)-9-(hydroxymethyl)-13,13-dimethyl-8-oxatetracyclo[7.4.1.0²,⁷.0¹²,¹⁴]tetradeca-2(7),3,5-trien-5-yl]oxy}-3,4,5-trihydroxyoxane-2-carboxylic acid
5,7-dihydroxy-2-[5-hydroxy-9-(hydroxymethyl)-13,13-dimethyl-8-oxatetracyclo[7.4.1.0²,⁷.0¹²,¹⁴]tetradeca-2(7),3,5-trien-4-yl]-3,4-dihydro-2H-1-benzopyran-4-one = 3,4,5-trihydroxy-6-({5-hydroxy-2-[5-hydroxy-9-(hydroxymethyl)-13,13-dimethyl-8-oxatetracyclo[7.4.1.0²,⁷.0¹²,¹⁴]tetradeca-2(7),3,5-trien-4-yl]-4-oxo-3,4-dihydro-2H-1-benzopyran-7-yl}oxy)oxane-2-carboxylic acid
5,7-dihydroxy-2-[5-hydroxy-9-(hydroxymethyl)-13,13-dimethyl-8-oxatetracyclo[7.4.1.0²,⁷.0¹²,¹⁴]tetradeca-2(7),3,5-trien-4-yl]-3,4-dihydro-2H-1-benzopyran-4-one = 3,4,5-trihydroxy-6-({7-hydroxy-2-[5-hydroxy-9-(hydroxymethyl)-13,13-dimethyl-8-oxatetracyclo[7.4.1.0²,⁷.0¹²,¹⁴]tetradeca-2(7),3,5-trien-4-yl]-4-oxo-3,4-dihydro-2H-1-benzopyran-5-yl}oxy)oxane-2-carboxylic acid
5,7-dihydroxy-2-[5-hydroxy-9-(hydroxymethyl)-13,13-dimethyl-8-oxatetracyclo[7.4.1.0²,⁷.0¹²,¹⁴]tetradeca-2(7),3,5-trien-4-yl]-3,4-dihydro-2H-1-benzopyran-4-one = {[4-(5,7-dihydroxy-4-oxo-3,4-dihydro-2H-1-benzopyran-2-yl)-5-hydroxy-13,13-dimethyl-8-oxatetracyclo[7.4.1.0²,⁷.0¹²,¹⁴]tetradeca-2(7),3,5-trien-9-yl]methoxy}sulfonic acid
5,7-dihydroxy-2-[5-hydroxy-13-(hydroxymethyl)-9,13-dimethyl-8-oxatetracyclo[7.4.1.0²,⁷.0¹²,¹⁴]tetradeca-2(7),3,5-trien-4-yl]-3,4-dihydro-2H-1-benzopyran-4-one = 6-{[4-(5,7-dihydroxy-4-oxo-3,4-dihydro-2H-1-benzopyran-2-yl)-13-(hydroxymethyl)-9,13-dimethyl-8-oxatetracyclo[7.4.1.0²,⁷.0¹²,¹⁴]tetradeca-2(7),3,5-trien-5-yl]oxy}-3,4,5-trihydroxyoxane-2-carboxylic acid
5,7-dihydroxy-2-[5-hydroxy-13-(hydroxymethyl)-9,13-dimethyl-8-oxatetracyclo[7.4.1.0²,⁷.0¹²,¹⁴]tetradeca-2(7),3,5-trien-4-yl]-3,4-dihydro-2H-1-benzopyran-4-one = 3,4,5-trihydroxy-6-({5-hydroxy-2-[5-hydroxy-13-(hydroxymethyl)-9,13-dimethyl-8-oxatetracyclo[7.4.1.0²,⁷.0¹²,¹⁴]tetradeca-2(7),3,5-trien-4-yl]-4-oxo-3,4-dihydro-2H-1-benzopyran-7-yl}oxy)oxane-2-carboxylic acid
5,7-dihydroxy-2-[5-hydroxy-13-(hydroxymethyl)-9,13-dimethyl-8-oxatetracyclo[7.4.1.0²,⁷.0¹²,¹⁴]tetradeca-2(7),3,5-trien-4-yl]-3,4-dihydro-2H-1-benzopyran-4-one = 3,4,5-trihydroxy-6-({7-hydroxy-2-[5-hydroxy-13-(hydroxymethyl)-9,13-dimethyl-8-oxatetracyclo[7.4.1.0²,⁷.0¹²,¹⁴]tetradeca-2(7),3,5-trien-4-yl]-4-oxo-3,4-dihydro-2H-1-benzopyran-5-yl}oxy)oxane-2-carboxylic acid
5,7-dihydroxy-2-[5-hydroxy-13-(hydroxymethyl)-9,13-dimethyl-8-oxatetracyclo[7.4.1.0²,⁷.0¹²,¹⁴]tetradeca-2(7),3,5-trien-4-yl]-3,4-dihydro-2H-1-benzopyran-4-one = {[4-(5,7-dihydroxy-4-oxo-3,4-dihydro-2H-1-benzopyran-2-yl)-5-hydroxy-9,13-dimethyl-8-oxatetracyclo[7.4.1.0²,⁷.0¹²,¹⁴]tetradeca-2(7),3,5-trien-13-yl]methoxy}sulfonic acid
5,6,7-trihydroxy-2-{5-hydroxy-9,13,13-trimethyl-8-oxatetracyclo[7.4.1.0²,⁷.0¹²,¹⁴]tetradeca-2(7),3,5-trien-4-yl}-3,4-dihydro-2H-1-benzopyran-4-one = 6-[(5,7-dihydroxy-2-{5-hydroxy-9,13,13-trimethyl-8-oxatetracyclo[7.4.1.0²,⁷.0¹²,¹⁴]tetradeca-2(7),3,5-trien-4-yl}-4-oxo-3,4-dihydro-2H-1-benzopyran-6-yl)oxy]-3,4,5-trihydroxyoxane-2-carboxylic acid
5,6,7-trihydroxy-2-{5-hydroxy-9,13,13-trimethyl-8-oxatetracyclo[7.4.1.0²,⁷.0¹²,¹⁴]tetradeca-2(7),3,5-trien-4-yl}-3,4-dihydro-2H-1-benzopyran-4-one = 3,4,5-trihydroxy-6-{[9,13,13-trimethyl-4-(5,6,7-trihydroxy-4-oxo-3,4-dihydro-2H-1-benzopyran-2-yl)-8-oxatetracyclo[7.4.1.0²,⁷.0¹²,¹⁴]tetradeca-2(7),3,5-trien-5-yl]oxy}oxane-2-carboxylic acid
5,6,7-trihydroxy-2-{5-hydroxy-9,13,13-trimethyl-8-oxatetracyclo[7.4.1.0²,⁷.0¹²,¹⁴]tetradeca-2(7),3,5-trien-4-yl}-3,4-dihydro-2H-1-benzopyran-4-one = 6-[(5,6-dihydroxy-2-{5-hydroxy-9,13,13-trimethyl-8-oxatetracyclo[7.4.1.0²,⁷.0¹²,¹⁴]tetradeca-2(7),3,5-trien-4-yl}-4-oxo-3,4-dihydro-2H-1-benzopyran-7-yl)oxy]-3,4,5-trihydroxyoxane-2-carboxylic acid
5,6,7-trihydroxy-2-{5-hydroxy-9,13,13-trimethyl-8-oxatetracyclo[7.4.1.0²,⁷.0¹²,¹⁴]tetradeca-2(7),3,5-trien-4-yl}-3,4-dihydro-2H-1-benzopyran-4-one = 6-[(6,7-dihydroxy-2-{5-hydroxy-9,13,13-trimethyl-8-oxatetracyclo[7.4.1.0²,⁷.0¹²,¹⁴]tetradeca-2(7),3,5-trien-4-yl}-4-oxo-3,4-dihydro-2H-1-benzopyran-5-yl)oxy]-3,4,5-trihydroxyoxane-2-carboxylic acid
2-{5,10-dihydroxy-9,13,13-trimethyl-8-oxatetracyclo[7.4.1.0²,⁷.0¹²,¹⁴]tetradeca-2(7),3,5-trien-4-yl}-5,7-dihydroxy-3,4-dihydro-2H-1-benzopyran-4-one = 6-{[4-(5,7-dihydroxy-4-oxo-3,4-dihydro-2H-1-benzopyran-2-yl)-10-hydroxy-9,13,13-trimethyl-8-oxatetracyclo[7.4.1.0²,⁷.0¹²,¹⁴]tetradeca-2(7),3,5-trien-5-yl]oxy}-3,4,5-trihydroxyoxane-2-carboxylic acid
2-{5,10-dihydroxy-9,13,13-trimethyl-8-oxatetracyclo[7.4.1.0²,⁷.0¹²,¹⁴]tetradeca-2(7),3,5-trien-4-yl}-5,7-dihydroxy-3,4-dihydro-2H-1-benzopyran-4-one = 6-[(2-{5,10-dihydroxy-9,13,13-trimethyl-8-oxatetracyclo[7.4.1.0²,⁷.0¹²,¹⁴]tetradeca-2(7),3,5-trien-4-yl}-5-hydroxy-4-oxo-3,4-dihydro-2H-1-benzopyran-7-yl)oxy]-3,4,5-trihydroxyoxane-2-carboxylic acid
2-{5,10-dihydroxy-9,13,13-trimethyl-8-oxatetracyclo[7.4.1.0²,⁷.0¹²,¹⁴]tetradeca-2(7),3,5-trien-4-yl}-5,7-dihydroxy-3,4-dihydro-2H-1-benzopyran-4-one = 6-[(2-{5,10-dihydroxy-9,13,13-trimethyl-8-oxatetracyclo[7.4.1.0²,⁷.0¹²,¹⁴]tetradeca-2(7),3,5-trien-4-yl}-7-hydroxy-4-oxo-3,4-dihydro-2H-1-benzopyran-5-yl)oxy]-3,4,5-trihydroxyoxane-2-carboxylic acid
2-{5,10-dihydroxy-9,13,13-trimethyl-8-oxatetracyclo[7.4.1.0²,⁷.0¹²,¹⁴]tetradeca-2(7),3,5-trien-4-yl}-5,7-dihydroxy-3,4-dihydro-2H-1-benzopyran-4-one = [4-(5,7-dihydroxy-4-oxo-3,4-dihydro-2H-1-benzopyran-2-yl)-5-hydroxy-9,13,13-trimethyl-8-oxatetracyclo[7.4.1.0²,⁷.0¹²,¹⁴]tetradeca-2(7),3,5-trien-10-yl]oxidanesulfonic acid
2-{5,11-dihydroxy-9,13,13-trimethyl-8-oxatetracyclo[7.4.1.0²,⁷.0¹²,¹⁴]tetradeca-2(7),3,5-trien-4-yl}-5,7-dihydroxy-3,4-dihydro-2H-1-benzopyran-4-one = 6-{[4-(5,7-dihydroxy-4-oxo-3,4-dihydro-2H-1-benzopyran-2-yl)-11-hydroxy-9,13,13-trimethyl-8-oxatetracyclo[7.4.1.0²,⁷.0¹²,¹⁴]tetradeca-2(7),3,5-trien-5-yl]oxy}-3,4,5-trihydroxyoxane-2-carboxylic acid
2-{5,11-dihydroxy-9,13,13-trimethyl-8-oxatetracyclo[7.4.1.0²,⁷.0¹²,¹⁴]tetradeca-2(7),3,5-trien-4-yl}-5,7-dihydroxy-3,4-dihydro-2H-1-benzopyran-4-one = 6-[(2-{5,11-dihydroxy-9,13,13-trimethyl-8-oxatetracyclo[7.4.1.0²,⁷.0¹²,¹⁴]tetradeca-2(7),3,5-trien-4-yl}-5-hydroxy-4-oxo-3,4-dihydro-2H-1-benzopyran-7-yl)oxy]-3,4,5-trihydroxyoxane-2-carboxylic acid
2-{5,11-dihydroxy-9,13,13-trimethyl-8-oxatetracyclo[7.4.1.0²,⁷.0¹²,¹⁴]tetradeca-2(7),3,5-trien-4-yl}-5,7-dihydroxy-3,4-dihydro-2H-1-benzopyran-4-one = 6-[(2-{5,11-dihydroxy-9,13,13-trimethyl-8-oxatetracyclo[7.4.1.0²,⁷.0¹²,¹⁴]tetradeca-2(7),3,5-trien-4-yl}-7-hydroxy-4-oxo-3,4-dihydro-2H-1-benzopyran-5-yl)oxy]-3,4,5-trihydroxyoxane-2-carboxylic acid
2-{5,11-dihydroxy-9,13,13-trimethyl-8-oxatetracyclo[7.4.1.0²,⁷.0¹²,¹⁴]tetradeca-2(7),3,5-trien-4-yl}-5,7-dihydroxy-3,4-dihydro-2H-1-benzopyran-4-one = [4-(5,7-dihydroxy-4-oxo-3,4-dihydro-2H-1-benzopyran-2-yl)-5-hydroxy-9,13,13-trimethyl-8-oxatetracyclo[7.4.1.0²,⁷.0¹²,¹⁴]tetradeca-2(7),3,5-trien-11-yl]oxidanesulfonic acid
2-{5,6-dihydroxy-9,13,13-trimethyl-8-oxatetracyclo[7.4.1.0²,⁷.0¹²,¹⁴]tetradeca-2(7),3,5-trien-4-yl}-5,7-dihydroxy-3,4-dihydro-2H-1-benzopyran-4-one = 6-{[4-(5,7-dihydroxy-4-oxo-3,4-dihydro-2H-1-benzopyran-2-yl)-5-hydroxy-9,13,13-trimethyl-8-oxatetracyclo[7.4.1.0²,⁷.0¹²,¹⁴]tetradeca-2(7),3,5-trien-6-yl]oxy}-3,4,5-trihydroxyoxane-2-carboxylic acid
2-{5,6-dihydroxy-9,13,13-trimethyl-8-oxatetracyclo[7.4.1.0²,⁷.0¹²,¹⁴]tetradeca-2(7),3,5-trien-4-yl}-5,7-dihydroxy-3,4-dihydro-2H-1-benzopyran-4-one = 6-{[4-(5,7-dihydroxy-4-oxo-3,4-dihydro-2H-1-benzopyran-2-yl)-6-hydroxy-9,13,13-trimethyl-8-oxatetracyclo[7.4.1.0²,⁷.0¹²,¹⁴]tetradeca-2(7),3,5-trien-5-yl]oxy}-3,4,5-trihydroxyoxane-2-carboxylic acid
2-{5,6-dihydroxy-9,13,13-trimethyl-8-oxatetracyclo[7.4.1.0²,⁷.0¹²,¹⁴]tetradeca-2(7),3,5-trien-4-yl}-5,7-dihydroxy-3,4-dihydro-2H-1-benzopyran-4-one = 6-[(2-{5,6-dihydroxy-9,13,13-trimethyl-8-oxatetracyclo[7.4.1.0²,⁷.0¹²,¹⁴]tetradeca-2(7),3,5-trien-4-yl}-5-hydroxy-4-oxo-3,4-dihydro-2H-1-benzopyran-7-yl)oxy]-3,4,5-trihydroxyoxane-2-carboxylic acid
2-{5,6-dihydroxy-9,13,13-trimethyl-8-oxatetracyclo[7.4.1.0²,⁷.0¹²,¹⁴]tetradeca-2(7),3,5-trien-4-yl}-5,7-dihydroxy-3,4-dihydro-2H-1-benzopyran-4-one = 6-[(2-{5,6-dihydroxy-9,13,13-trimethyl-8-oxatetracyclo[7.4.1.0²,⁷.0¹²,¹⁴]tetradeca-2(7),3,5-trien-4-yl}-7-hydroxy-4-oxo-3,4-dihydro-2H-1-benzopyran-5-yl)oxy]-3,4,5-trihydroxyoxane-2-carboxylic acid
2-{3,5-dihydroxy-9,13,13-trimethyl-8-oxatetracyclo[7.4.1.0²,⁷.0¹²,¹⁴]tetradeca-2(7),3,5-trien-4-yl}-5,7-dihydroxy-3,4-dihydro-2H-1-benzopyran-4-one = 6-{[4-(5,7-dihydroxy-4-oxo-3,4-dihydro-2H-1-benzopyran-2-yl)-5-hydroxy-9,13,13-trimethyl-8-oxatetracyclo[7.4.1.0²,⁷.0¹²,¹⁴]tetradeca-2(7),3,5-trien-3-yl]oxy}-3,4,5-trihydroxyoxane-2-carboxylic acid
2-{3,5-dihydroxy-9,13,13-trimethyl-8-oxatetracyclo[7.4.1.0²,⁷.0¹²,¹⁴]tetradeca-2(7),3,5-trien-4-yl}-5,7-dihydroxy-3,4-dihydro-2H-1-benzopyran-4-one = 6-{[4-(5,7-dihydroxy-4-oxo-3,4-dihydro-2H-1-benzopyran-2-yl)-3-hydroxy-9,13,13-trimethyl-8-oxatetracyclo[7.4.1.0²,⁷.0¹²,¹⁴]tetradeca-2(7),3,5-trien-5-yl]oxy}-3,4,5-trihydroxyoxane-2-carboxylic acid
2-{3,5-dihydroxy-9,13,13-trimethyl-8-oxatetracyclo[7.4.1.0²,⁷.0¹²,¹⁴]tetradeca-2(7),3,5-trien-4-yl}-5,7-dihydroxy-3,4-dihydro-2H-1-benzopyran-4-one = 6-[(2-{3,5-dihydroxy-9,13,13-trimethyl-8-oxatetracyclo[7.4.1.0²,⁷.0¹²,¹⁴]tetradeca-2(7),3,5-trien-4-yl}-5-hydroxy-4-oxo-3,4-dihydro-2H-1-benzopyran-7-yl)oxy]-3,4,5-trihydroxyoxane-2-carboxylic acid
2-{3,5-dihydroxy-9,13,13-trimethyl-8-oxatetracyclo[7.4.1.0²,⁷.0¹²,¹⁴]tetradeca-2(7),3,5-trien-4-yl}-5,7-dihydroxy-3,4-dihydro-2H-1-benzopyran-4-one = 6-[(2-{3,5-dihydroxy-9,13,13-trimethyl-8-oxatetracyclo[7.4.1.0²,⁷.0¹²,¹⁴]tetradeca-2(7),3,5-trien-4-yl}-7-hydroxy-4-oxo-3,4-dihydro-2H-1-benzopyran-5-yl)oxy]-3,4,5-trihydroxyoxane-2-carboxylic acid
5,7-dihydroxy-2-[7-hydroxy-2-(hydroxymethyl)-2-(4-methylpent-3-en-1-yl)-2H-chromen-6-yl]-3,4-dihydro-2H-1-benzopyran-4-one = 6-{[6-(5,7-dihydroxy-4-oxo-3,4-dihydro-2H-1-benzopyran-2-yl)-2-(hydroxymethyl)-2-(4-methylpent-3-en-1-yl)-2H-chromen-7-yl]oxy}-3,4,5-trihydroxyoxane-2-carboxylic acid
5,7-dihydroxy-2-[7-hydroxy-2-(hydroxymethyl)-2-(4-methylpent-3-en-1-yl)-2H-chromen-6-yl]-3,4-dihydro-2H-1-benzopyran-4-one = 3,4,5-trihydroxy-6-({5-hydroxy-2-[7-hydroxy-2-(hydroxymethyl)-2-(4-methylpent-3-en-1-yl)-2H-chromen-6-yl]-4-oxo-3,4-dihydro-2H-1-benzopyran-7-yl}oxy)oxane-2-carboxylic acid
5,7-dihydroxy-2-[7-hydroxy-2-(hydroxymethyl)-2-(4-methylpent-3-en-1-yl)-2H-chromen-6-yl]-3,4-dihydro-2H-1-benzopyran-4-one = 3,4,5-trihydroxy-6-({7-hydroxy-2-[7-hydroxy-2-(hydroxymethyl)-2-(4-methylpent-3-en-1-yl)-2H-chromen-6-yl]-4-oxo-3,4-dihydro-2H-1-benzopyran-5-yl}oxy)oxane-2-carboxylic acid
5,7-dihydroxy-2-[7-hydroxy-2-(hydroxymethyl)-2-(4-methylpent-3-en-1-yl)-2H-chromen-6-yl]-3,4-dihydro-2H-1-benzopyran-4-one = {[6-(5,7-dihydroxy-4-oxo-3,4-dihydro-2H-1-benzopyran-2-yl)-7-hydroxy-2-(4-methylpent-3-en-1-yl)-2H-chromen-2-yl]methoxy}sulfonic acid
5,7-dihydroxy-2-[7-hydroxy-2-(1-hydroxy-4-methylpent-3-en-1-yl)-2-methyl-2H-chromen-6-yl]-3,4-dihydro-2H-1-benzopyran-4-one = 6-{[6-(5,7-dihydroxy-4-oxo-3,4-dihydro-2H-1-benzopyran-2-yl)-2-(1-hydroxy-4-methylpent-3-en-1-yl)-2-methyl-2H-chromen-7-yl]oxy}-3,4,5-trihydroxyoxane-2-carboxylic acid
5,7-dihydroxy-2-[7-hydroxy-2-(1-hydroxy-4-methylpent-3-en-1-yl)-2-methyl-2H-chromen-6-yl]-3,4-dihydro-2H-1-benzopyran-4-one = 3,4,5-trihydroxy-6-({5-hydroxy-2-[7-hydroxy-2-(1-hydroxy-4-methylpent-3-en-1-yl)-2-methyl-2H-chromen-6-yl]-4-oxo-3,4-dihydro-2H-1-benzopyran-7-yl}oxy)oxane-2-carboxylic acid
5,7-dihydroxy-2-[7-hydroxy-2-(1-hydroxy-4-methylpent-3-en-1-yl)-2-methyl-2H-chromen-6-yl]-3,4-dihydro-2H-1-benzopyran-4-one = 3,4,5-trihydroxy-6-({7-hydroxy-2-[7-hydroxy-2-(1-hydroxy-4-methylpent-3-en-1-yl)-2-methyl-2H-chromen-6-yl]-4-oxo-3,4-dihydro-2H-1-benzopyran-5-yl}oxy)oxane-2-carboxylic acid
5,7-dihydroxy-2-[7-hydroxy-2-(1-hydroxy-4-methylpent-3-en-1-yl)-2-methyl-2H-chromen-6-yl]-3,4-dihydro-2H-1-benzopyran-4-one = ({1-[6-(5,7-dihydroxy-4-oxo-3,4-dihydro-2H-1-benzopyran-2-yl)-7-hydroxy-2-methyl-2H-chromen-2-yl]-4-methylpent-3-en-1-yl}oxy)sulfonic acid
5,6,7-trihydroxy-2-[7-hydroxy-2-methyl-2-(4-methylpent-3-en-1-yl)-2H-chromen-6-yl]-3,4-dihydro-2H-1-benzopyran-4-one = 6-({5,7-dihydroxy-2-[7-hydroxy-2-methyl-2-(4-methylpent-3-en-1-yl)-2H-chromen-6-yl]-4-oxo-3,4-dihydro-2H-1-benzopyran-6-yl}oxy)-3,4,5-trihydroxyoxane-2-carboxylic acid
5,6,7-trihydroxy-2-[7-hydroxy-2-methyl-2-(4-methylpent-3-en-1-yl)-2H-chromen-6-yl]-3,4-dihydro-2H-1-benzopyran-4-one = 3,4,5-trihydroxy-6-{[2-methyl-2-(4-methylpent-3-en-1-yl)-6-(5,6,7-trihydroxy-4-oxo-3,4-dihydro-2H-1-benzopyran-2-yl)-2H-chromen-7-yl]oxy}oxane-2-carboxylic acid
5,6,7-trihydroxy-2-[7-hydroxy-2-methyl-2-(4-methylpent-3-en-1-yl)-2H-chromen-6-yl]-3,4-dihydro-2H-1-benzopyran-4-one = 6-({5,6-dihydroxy-2-[7-hydroxy-2-methyl-2-(4-methylpent-3-en-1-yl)-2H-chromen-6-yl]-4-oxo-3,4-dihydro-2H-1-benzopyran-7-yl}oxy)-3,4,5-trihydroxyoxane-2-carboxylic acid